2-succinyl-5-enolpyruvyl-6-hydroxy-3-cyclohexene-1-carboxylic-acid synthase
EC 2.2.1.9
Class: Transferases > Transferring aldehyde or ketonic groups > Transketolases and transaldolases
Systematic name: isochorismate:2-oxoglutarate 4-oxopentanoatetransferase (decarboxylating)
Also called: SEPHCHC synthase; MenD

Reaction
isochorismate + 2-oxoglutarate = 5-enolpyruvoyl-6-hydroxy-2-succinyl-cyclohex-3-ene-1-carboxylate + CO2

Reactions in KEGG
Isochorismate + 2-Oxoglutarate <=> 2-Succinyl-5-enolpyruvyl-6-hydroxy-3-cyclohexene-1-carboxylate + CO2 (R08165)

Substrates
isochorismate; 2-oxoglutarate

Products
5-enolpyruvoyl-6-hydroxy-2-succinyl-cyclohex-3-ene-1-carboxylate; CO2

Pathways
Ubiquinone and other terpenoid-quinone biosynthesis (map00130)
Metabolic pathways (map01100)
Biosynthesis of secondary metabolites (map01110)

Comment
Requires Mg2+ for maximal activity. This enzyme is involved in the biosynthesis of vitamin K2 (menaquinone). In most anaerobes and all Gram-positive aerobes, menaquinone is the sole electron transporter in the respiratory chain and is essential for their survival. It had previously been thought that the products of the reaction were (1R,6R)-6-hydroxy-2-succinylcyclohexa-2,4-diene-1-carboxylate (SHCHC), pyruvate and CO2 but it is now known that two separate enzymes are involved: this enzyme and EC 4.2.99.20, 2-succinyl-6-hydroxy-2,4-cyclohexadiene-1-carboxylate synthase. Under basic conditions, the product can spontaneously lose pyruvate to form SHCHC.

Orthologs
2-succinyl-5-enolpyruvyl-6-hydroxy-3-cyclohexene-1-carboxylate synthase (menD, K02551): E. coli menD
isochorismate synthase / 2-succinyl-5-enolpyruvyl-6-hydroxy-3-cyclohexene-1-carboxylate synthase / 2-succinyl-6-hydroxy-2,4-cyclohexadiene-1-carboxylate synthase / o-succinylbenzoate synthase (PHYLLO, K14759): Arabidopsis PHYLLO

History
EC 2.2.1.9 created 2008 (EC 2.5.1.64 created 2003, part-incorporated 2008)

References
Jiang M et al. Menaquinone biosynthesis in Escherichia coli: identification of 2-succinyl-5-enolpyruvyl-6-hydroxy-3-cyclohexene-1-carboxylate as a novel intermediate and re-evaluation of MenD activity. Biochemistry 46:10979-89 (2007) PMID:17760421
